2,2',3,5,5',6-hexachlorobiphenyl
Homo sapiens, Comparative Toxicogenomics Database, MeSH C066675

2,2',3,5,5',6-hexachlorobiphenyl results in increased activity of protein:
- NR1I2 (PMID 24812009)

Effects on cell and tissue processes:
- [[Polychlorinated Biphenyls results in increased abundance of 2,2',3,5,5',6-hexachlorobiphenyl] which results in increased expression of KRT18 protein] which results in increased positive regulation of cell death, in Liver, Hepatocytes (PMID 29684222)
